Organism: Bos taurus
Type: enzyme
General function: Energy production and conversion

## Associated metabolites
Hydrogen

Protein: ATP synthase subunit a (UniProt Q85CR8, BMDBP00719)